microRNAs in the Regulation of Melanogenesis
microRNAs in the Regulation of Melanogenesis. Yekatsiaryna Hushcha, et al. Int J Mol Sci. 2021 Jun;22(11):6104. PMC8201055, F2

Main signaling pathways involved in melanogenesis regulation. α-melanocyte stimulating hormone (α-MSH) binds to melanocortin 1 receptor (MC1R), which increases cAMP levels, activating PKA and PI3K/AKT pathway. The former phosphorylates CREB protein, promoting MITF transcription; the latter interplays with Wnt/β-catenin pathway by phosphorylating GSK-3β, which, in turn, releases β-catenin to promote MITF transcription. Stem cell factor (SCF) binds to c-KIT receptor, activating MAPK pathway and phosphorylating CREB. Peptide endothelin 1 (ET-1) binds to its receptor, ETRB, activating PKC and stimulating MITF transcription. MITF is phosphorylated at the post-transcriptional level to promote transcription of the melanogenic enzymes.

Possible Homo sapiens genes, matched automatically to the figure's text: MC1R, CTNNB1, GSK3B, MITF, GRB2, TYRP1
Possible Mus musculus genes, matched automatically to the figure's text: ac, Mc1r, Ctnnb1, Mitf, Grb2, ras, Tyrp1
